SynGO synapse annotation of Rpl12
Organism: Mus musculus
Type: Gene Ontology causal activity model
Rationale: 14/5/2018 Pim rule: NAS_CPLX_2 rationale: Polyribosomes are present in dendritic spines (PMID:12165474, electron microscopy). The ribosome is the central holoenzyme in the process of "translation (GO:0006412)". RL12 is a generally accepted constituent of the ribosome that together with other ribosomal subunits contributes to the intrinsic activity of the ribosomal complex.. No functions of RL12 are known independent from the ribosomal complex. Inference to term "translation (GO:0006412)" occurs_in "postsynapse (GO:0098794:)" is trivial. C_ref CC: PMID:12165474 (dendritic spine head) P_inf CC: SynGO ID #3136 P_inf CC additional: - Biesemann et al.(2014), PMID:24413018, TableS1, prep:synapse - Bayes et al.(2012), PMID:23071613, TableS1, prep:psd - Collins et al.(2006), PMID:16635246, consensus, prep:psd - Distler et al.(2014), PMID:25211037, Table S1, prep:synapse" Complex membership: RL12 protein is a fixed member of the 60S ribosomal subunit complex. - Shown in crystal structure (PMID:28138070, see Fig.1, name: ul11) - GO annotations to "structural constituent of ribosome (GO:0003735)" (ISO and IEA). Experimental description: "In-depth protein profiling of the postsynaptic density from mouse hippocampus using data-independent acquisition proteomics."

Annotated activities:
1. activity of Rpl12 [author statement without traceable support: PMID 25211037]
   part of: translation at postsynapse [PMID 25211037]

Gene products: Rpl12